MNXR143290: Phospholipase B phosphatidylinositol yeast specific extracellular

Reaction: 4 decanoate + 54 hexadecanoate + 34 (9Z)-hexadecenoate + 18 (9Z,12Z)-octadecadienoate + 48 (9Z)-octadecenoate + 100 sn-glycero-3-phospho-1D-myo-inositol + 10 octadecanoate + 20 tetradecanoate + 12 dodecanoate = Phosphatidyl 1D myo inositol (yeast specific) + 200 H2O
Not balanced or not checked.
Compounds:
- decanoate (MNXM1043; chebi:27689), C10H19O2, charge -1, SMILES CCCCCCCCCC(=O)[O-]
- hexadecanoate (MNXM108; chebi:7896), C16H31O2, charge -1, SMILES CCCCCCCCCCCCCCCC(=O)[O-]
- (9Z)-hexadecenoate (MNXM1107900; chebi:32372), C16H29O2, charge -1, SMILES CCCCCC/C=C\CCCCCCCC(=O)[O-]
- (9Z,12Z)-octadecadienoate (MNXM1108069; chebi:30245), C18H31O2, charge -1, SMILES CCCCC/C=C\C/C=C\CCCCCCCC(=O)[O-]
- (9Z)-octadecenoate (MNXM1364393; chebi:30823), C18H33O2, charge -1, SMILES CCCCCCCC/C=C\CCCCCCCC(=O)[O-]
- sn-glycero-3-phospho-1D-myo-inositol (MNXM1517; chebi:58444), C9H18O11P, charge -1, SMILES O=P([O-])(OC[C@H](O)CO)O[C@@H]1[C@H](O)[C@H](O)[C@@H](O)[C@H](O)[C@H]1O
- octadecanoate (MNXM236; chebi:25629), C18H35O2, charge -1, SMILES CCCCCCCCCCCCCCCCCC(=O)[O-]
- tetradecanoate (MNXM314; chebi:30807), C14H27O2, charge -1, SMILES CCCCCCCCCCCCCC(=O)[O-]
- dodecanoate (MNXM402; chebi:18262), C12H23O2, charge -1, SMILES CCCCCCCCCCCC(=O)[O-]
- Phosphatidyl 1D myo inositol (yeast specific) (MNXM2273; biggM:ptd1ino_SC)
- H2O (WATER; mnx:WATER), H2O, charge 0, SMILES [H]O[H]

The same reaction in each source database:
- BiGG PLBP1I_SCe (Phospholipase B phosphatidylinositol yeast specific extracellular): 0.02 Decanoate (n-C10:0) + 0.06 Dodecanoate (n-C12:0) + 0.5 Sn-Glycero-3-phospho-1-inositol + H+ + 0.27 Hexadecanoate (n-C16:0) + 0.17 Hexadecenoate (n-C16:1) + 0.05 Octadecanoate (n-C18:0) + 0.24 Octadecenoate (n-C18:1) + 0.1 Tetradecanoate (n-C14:0) + 0.09 Octadecadienoate  n C182  C18H31O2 = H2O H2O + 0.005 Phosphatidyl 1D myo inositol  yeast specific C4140H7644O1300P100
